MNXR199447: reaction in the MetaNetX namespace

Reaction: {[NiFe]-hydrogenase large subunit}-Fe(CO)(CN)2 + a HypCDE trimer = [HypCDE]-Fe(CO)(CN)2 + a [NiFe]-hydrogenase large subunit
Not balanced or not checked.
Compounds:
- {[NiFe]-hydrogenase large subunit}-Fe(CO)(CN)2 (MNXM1562920; metacycM:HycE-Fe-CO-CN2), C3H4FeN2OS4*4, charge 3, SMILES [*]S.[*]S.[*]S.[*]S~[Fe+2](C#N)(C#N)C#[O+]
- a HypCDE trimer (MNXM1566445; metacycM:HypCDE)
- [HypCDE]-Fe(CO)(CN)2 (MNXM1562925; metacycM:HypCDF-Fe-CO-CN2), C3H4FeN2OS2*2, charge 2, SMILES [*]S~[Fe+2](~[C-]#[O+])(~C#N)(~C#N)~S[*]
- a [NiFe]-hydrogenase large subunit (MNXM1566438; metacycM:HycE)

The same reaction in each source database:
- MetaCyc RXN-22649: [HypCDE]-Fe(CO)(CN)2 + a [NiFe]-hydrogenase large subunit => {[NiFe]-hydrogenase large subunit}-Fe(CO)(CN)2 + a HypCDE trimer
